Dioxin degradation in an organism that the file does not name
Subsystem of Published model mus_musculus, a genome-scale metabolic model of an organism that the file does not name. It holds 4 reactions.
The model file names no subsystems; reactions are grouped by the subsystem or pathway that their identifiers have in BiGG, VMH, KEGG or MetaCyc, so a group may be only a fragment of its pathway.

- Oxygen + 2,2',3-Trihydroxybiphenyl => 2-Hydroxy-6-oxo-6-(2-hydroxyphenyl)-hexa-2,4-dienoate in the cytosol. rxn03711, no gene assigned.
- Oxygen + 2,2',3-Trihydroxydiphenylether => 2-Hydroxy-6-oxo-6-(2-hydroxyphenoxy)-hexa-2,4-dienoate in the cytosol. rxn03713, no gene assigned.
- NADH + Oxygen + H+ + Carbazole => 2'-Aminobiphenyl-2,3-diol in the cytosol. rxn03714, no gene assigned.
- Oxygen + 2'-Aminobiphenyl-2,3-diol => 2-Hydroxy-6-oxo-(2'-aminophenyl)-hexa-2,4-dienoate in the cytosol. rxn03715, no gene assigned.